Organism: Mus musculus
Source: PhosphoSitePlus regulatory sites

Modified sites with a known effect (1):
- K235 ubiquitylation: AVATDLRkDKAKSCT | function: protein degradation | process: cell cycle regulation | PMID 24045951

Protein: Rnd3 (Rho family GTPase 3)
Protein type: G protein; G protein, monomeric; G protein, monomeric, Rho; Motility/polarity/chemotaxis
UniProt: P61588
